Data on one enzyme class from the literature (BRENDA) (part 3 of 4)
Reaction: ATP + biotin + [biotin carboxyl-carrier protein]-L-lysine = AMP + diphosphate + [biotin carboxyl-carrier protein]-N6-biotinyl-L-lysine

kcat:
- 0.0017 s-1 for yeast acceptor peptide (at 25°C); Saccharomyces cerevisiae [Chen 2007]
- 0.0022 s-1 for [Sulfolobus tokodaii apo-biotin-carboxyl-carrier-protein]-lysine (pH 8.0, 70°C, mutant enzyme A43G); Sulfurisphaera tokodaii [Sueda 2006]
- 0.004 s-1 for [Sulfolobus tokodaii apo-biotin-carboxyl-carrier-protein]-lysine (pH 8.0, 70°C, wild type enzyme); Sulfurisphaera tokodaii [Sueda 2006, Li 2006]
- 0.0097 s-1 for [Sulfolobus tokodaii apo-biotin-carboxyl-carrier-protein mutant S136M]-lysine (pH 8.0, 37°C, wild type enzyme); Sulfurisphaera tokodaii [Li 2006]
- 0.017 s-1 for ATP (pH 8.0, 30°C); Mycobacterium tuberculosis [Ma 2014]
- 0.037 s-1 for biotin (mutant R317E); Escherichia coli [Chapman-Smith 2001]
- 0.081 s-1 for ATP (mutant K277E); Escherichia coli [Chapman-Smith 2001]
- 0.082 s-1 for [Sulfolobus tokodaii apo-biotin-carboxyl-carrier-protein mutant S136M]-lysine (pH 8.0, 70°C, mutant enzyme A43G); Sulfurisphaera tokodaii [Sueda 2006]
- 0.09 s-1 for biotin (mutant R317E, E147Kmutant BCCP biotin domain); Escherichia coli [Chapman-Smith 2001]
- 0.12 s-1 for biotin (mutant R317E, wild-type BCCP biotin domain); Escherichia coli [Chapman-Smith 2001]
- 0.165 s-1 for [Escherichia coli apo-biotin-carboxyl-carrier-protein]-L-lysine (pH 8.0, 37°C, wild type enzyme); Escherichia coli [Li 2006]
- 0.165 s-1 for [Sulfolobus tokodaii apo-biotin-carboxyl-carrier-protein mutant S136M]-lysine (pH 8.0, 70°C, wild type enzyme); Sulfurisphaera tokodaii [Sueda 2006]
- 0.17 s-1 for ATP (wild-type enzyme); Escherichia coli [Chapman-Smith 2001]
- 0.17 s-1 for biotin (mutant K283E); Escherichia coli [Chapman-Smith 2001]
- 0.2 s-1 for ATP (mutant K321E); Escherichia coli [Chapman-Smith 2001]
- 0.24 s-1 for biotin (wild-type enzyme, E147Kmutant BCCP biotin domain); Escherichia coli [Chapman-Smith 2001]
- 0.25 s-1 for biotin (mutant K277E, E147Kmutant BCCP biotin domain); Escherichia coli [Chapman-Smith 2001]
- 0.26 s-1 for biotin (mutant K277E, wild-type BCCP biotin domain); Escherichia coli [Chapman-Smith 2001]
- 0.28 s-1 for ATP (mutant K283E); Escherichia coli [Chapman-Smith 2001]
- 0.28 s-1 for biotin (mutant K321E); Escherichia coli [Chapman-Smith 2001]
- 0.29 s-1 for desthiobiotin (wild-type, pH 8.3, 30°C); Escherichia coli [Lu 2014]
- 0.3 s-1 for biotin (wild type enzyme and mutant K277E); Escherichia coli [Chapman-Smith 2001]
- 0.3 s-1 for biotin (wild-type, pH 8.3, 30°C); Escherichia coli [Lu 2014]
- 0.32 s-1 for ATP (mutant K321E); Escherichia coli [Chapman-Smith 2001]
- 0.44 s-1 for biotin (wild-type enzyme, wild-type BCCP biotin domain); Escherichia coli [Chapman-Smith 2001]
- 0.48 s-1 for ATP (wild-type, pH 8.3, 30°C); Escherichia coli [Lu 2014]
- 0.53 s-1 for desthiobiotin (mutant M157T, pH 8.3, 30°C); Escherichia coli [Lu 2014]
- 0.58 s-1 for [Escherichia coli apo-biotin-carboxyl-carrier-protein mutant M136S]-L-lysine (pH 8.0, 37°C, wild type enzyme); Escherichia coli [Li 2006]
- 0.6 s-1 for biotin (mutant K321E, E147Kmutant BCCP biotin domain); Escherichia coli [Chapman-Smith 2001]
- 0.73 s-1 for desthiobiotin (mutant I11V/P85S/ M157T/K163E/I224T, pH 8.3, 30°C); Escherichia coli [Lu 2014]
- 0.8 s-1 for biotin (mutant K321E, wild-type BCCP biotin domain and mutant K283E, E147Kmutant BCCP biotin domain); Escherichia coli [Chapman-Smith 2001]
- 0.9 s-1 for biotin (mutant K283E, wild-type BCCP biotin domain); Escherichia coli [Chapman-Smith 2001]
- 360000 s-1 for ATP (wild type enzyme, at pH 7.5 and 37°C); Staphylococcus aureus [Soares da Costa 2012]
- 440 s-1 for ATP (mutant enzyme R125A, at pH 7.5 and 37°C); Staphylococcus aureus [Soares da Costa 2012]
- 450000 s-1 for biotin (wild type enzyme, at pH 7.5 and 37°C); Staphylococcus aureus [Soares da Costa 2012]
- 520 s-1 for ATP (mutant enzyme R125N, at pH 7.5 and 37°C); Staphylococcus aureus [Soares da Costa 2012]
- 810 s-1 for biotin (mutant enzyme R125A, at pH 7.5 and 37°C); Staphylococcus aureus [Soares da Costa 2012]
- 840 s-1 for biotin (mutant enzyme R125N, at pH 7.5 and 37°C); Staphylococcus aureus [Soares da Costa 2012]

kcat/KM:
- 0.085 mM-1 s-1 for ATP (pH 8.0, 30°C); Mycobacterium tuberculosis [Ma 2014]
- 0.32 mM-1 s-1 for [Sulfolobus tokodaii apo-biotin-carboxyl-carrier-protein mutant S136M]-lysine (pH 8.0, 37°C, wild type enzyme); Sulfurisphaera tokodaii [Li 2006]
- 0.49 mM-1 s-1 for [Escherichia coli apo-biotin-carboxyl-carrier-protein mutant M136S]-L-lysine (pH 8.0, 37°C, wild type enzyme); Escherichia coli [Li 2006]
- 1.3 mM-1 s-1 for [Sulfolobus tokodaii apo-biotin-carboxyl-carrier-protein mutant S136M]-lysine (pH 8.0, 70°C, mutant enzyme A43G); Sulfurisphaera tokodaii [Sueda 2006]
- 1.6 mM-1 s-1 for [Sulfolobus tokodaii apo-biotin-carboxyl-carrier-protein mutant S136M]-lysine (pH 8.0, 70°C, wild type enzyme); Sulfurisphaera tokodaii [Sueda 2006]
- 100 mM-1 s-1 for desthiobiotin (mutant I11V/P85S/ M157T/K163E/I224T, pH 8.3, 30°C); Escherichia coli [Lu 2014]
- 1050 mM-1 s-1 for biotin (wild-type, pH 8.3, 30°C); Escherichia coli [Lu 2014]
- 120 mM-1 s-1 for desthiobiotin (mutant M157T, pH 8.3, 30°C); Escherichia coli [Lu 2014]
- 15 mM-1 s-1 for [Escherichia coli apo-biotin-carboxyl-carrier-protein]-L-lysine (pH 8.0, 37°C, wild type enzyme); Escherichia coli [Li 2006]
- 170 mM-1 s-1 for desthiobiotin (wild-type, pH 8.3, 30°C); Escherichia coli [Lu 2014]
- 3.8 mM-1 s-1 for [Sulfolobus tokodaii apo-biotin-carboxyl-carrier-protein]-lysine (pH 8.0, 70°C, mutant enzyme A43G); Sulfurisphaera tokodaii [Sueda 2006]
- 6.9 mM-1 s-1 for [Sulfolobus tokodaii apo-biotin-carboxyl-carrier-protein]-lysine (pH 8.0, 70°C, wild type enzyme); Sulfurisphaera tokodaii [Li 2006]
- 9.1 mM-1 s-1 for [Sulfolobus tokodaii apo-biotin-carboxyl-carrier-protein]-lysine (pH 8.0, 70°C,wild type enzyme); Sulfurisphaera tokodaii [Sueda 2006]

Specific activity:
- biotin binding shows an equilibrium constant of 200 nMat 20°C. The equilibrium dissociation constant increases by approximately four fold on increasing the temperature from 10°C to 50°C; Pyrococcus horikoshii [Daniels 2010]
- the immobilized enzyme is slightly less active than the soluble enzyme; Escherichia coli [Parthasarathy 2005]
- 0.000046 µmol/min/mg; Escherichia coli [Barker 1981a]
- 0.049 µmol/min/mg (purified recombinant enzyme); Candida albicans [Pendini 2008b]

Function:
- malfunction (biotin deficiency, e.g. occuring in patients with BTD deficiency, in severely malnourished children in developing countries, and in individuals consuming large amounts of raw egg white which contains the protein avidin, has adverse effects on cellular and humoral immune functions, and it can lead to candida dermatitis and presented with absent delayed-hypersensitivity skin-tests responses, IgA deficiency, and subnormal percentages of T-lymphocytes in peripheral blood, overview); Homo sapiens [Zempleni 2009]
- malfunction (deficiency in human HCS results in decreased activity of the acyl-CoA carboxylase and affects various metabolic processes); Homo sapiens [Lee 2010b]
- malfunction (holocarboxylase synthetase, HCS, deficiency is an inborn error of biotin metabolism, leading to a multiple carboxylases deficiency. A Japanese male neonate with HCS deficiency received maternal administration of biotin from 33 weeks gestation, acylcarnitine profiles compared to control, phenotype, overview); Homo sapiens [Yokoi 2009]
- metabolism (holo-BPL is protected from proteolysis by biotinyl-5'-AMP, an intermediate of the BPL-catalyzed reaction. Apo-MtBPL is completely digested by trypsin within 20 min of co-ncubation. Substrate selectivity and inability to promote self biotinylation are exquisite features of Mycobacterium tuberculosis BPL); Escherichia coli, Mycobacterium tuberculosis [Purushothaman 2011]
- metabolism (holocarboxylase synthetase governs the cellular fate of the essential micronutrient biotin, i.e. vitamin H or B7); Homo sapiens [Bailey 2010]
- metabolism (the enzyme is involved in the biotin metabolism, detailed overview); Homo sapiens [Zempleni 2009]
- physiological function (BirA is an effective regulator of biotin operon transcription. Deletion of the DNA binding domain of BirA results in loss of virtually all of its ligation activity); Staphylococcus aureus [Henke 2016]
- physiological function (BirA regulates transcription at three genomic sites: bioWAFDBI, yuiG and yhfUTS. The N-terminal DNA binding domain can be deleted from Bacillus subtilis BirA without adverse effects on its ligase function); Bacillus subtilis [Henke 2014]
- physiological function (Francisella novicida encodes two biotin protein ligases. BirA and BplA are both functional biotin protein ligases. BirA has a ligase domain as well as an N-terminal DNA-binding regulatory domain. BirA, but not BplA, regulates transcription of the biotin synthetic operon, regulating and thereby likely preventing wasteful synthesis of biotin. Isoform BplA lacks the N-terminal DNA binding motif and is more efficient in ligase reaction than BirA. Expression of BplA (but not birA) increases significantly during infection of macrophages. BplA (but not BirA) is required for bacterial replication within macrophages as well as in mice); Francisella tularensis subsp. novicida [Feng 2015]
- physiological function (HCS is responsible for attaching biotin onto the biotin-dependent enzymes that reside in the cytoplasm and mitochondria); Homo sapiens [Bailey 2010]
- physiological function (expression of biotin operon genes bioW, bioA, bioF, bioD, bioB, and bioI in Corynebacterium glutamicum. The recombinant strain is able to produce lysine in a medium lacking biotin, and the lysine yield on glucose is similar to what is obtained when using a medium containing biotin. Specific growth rate decreases by of 20% when the strain is cultivated without biotin. Neither pyruvate carboxylase pycA nor biotin ligase birA overexpression, whether alone or in combination, has an effect on specific growth rate); Bacillus subtilis [Wang 2015]
- physiological function (holocarboxylase synthetase 1 physically interacts with histone H3 in Arabidopsis); Arabidopsis thaliana [Chen 2013]

Localisation:
- isozyme subcellular localization, immunofluorescence study, overview; Homo sapiens [Bailey 2010]
- cytoplasm; Candida albicans, Homo sapiens [Pendini 2008b, Pendini 2008c, Bailey 2010]
- cytosol; Rattus norvegicus [Mishina 1980]
- mitochondria; Homo sapiens [Bailey 2010]
- mitochondrial membrane; Homo sapiens [Pendini 2008c]
- mitochondrion; Homo sapiens [Bailey 2010]
- nucleus (the longer Met58 isoform); Homo sapiens [Bailey 2010]

Source tissue:
- adipose tissue; Rattus norvegicus [Mishina 1980, Landman 1976]
- commercial preparation; Escherichia coli [Maeda 2010]
- fibroblast; Homo sapiens [Pendini 2008c, Wijeratne 2010]
- fibroblast (cultured); Homo sapiens [Landman 1996]
- HEK-293T cell; Homo sapiens [Bailey 2010]
- HeLa cell; Homo sapiens [Bailey 2010]
- IMR-90 cell (lung fibroblasts, quantitative determination of HCS in wild-type IMR-90 fibroblasts and in those recombinantly overexpressing human telomerase, evaluation as a cell model for investigation of HCS in epigenetic regulation, histone biotinylation in aging cells, overview); Homo sapiens [Wijeratne 2010]
- JURKAT cell; Homo sapiens [Gralla 2008]
- liver; Rattus norvegicus, Homo sapiens [Mishina 1980, Landman 1976, Bailey 2010]
- lymphoblastoma cell; Homo sapiens [Gralla 2008]
- T-lymphocyte; Homo sapiens [Bailey 2010]

Variants:
- HCS mutants with deletions up to Ala235 or Thr266 still show catalytic activity and can complement an enzyme-deficient Escherichia coli birA- strain. Enzyme deficiency can cause symptoms like ketoacidosis, feeding difficulties, hypotonia, seizures, developmental delay and dermal abnormalities such as rashes, dryness of the skin and alopecia, multiple carboxylase deficiency is caused by a lack of activity of the biotin-dependent enzymes, phenotypes, overview. Molecular modelling of mutations causing HCS deficiency, detailed overview; Homo sapiens [Pendini 2008c]
- construction of biotinylated magnetic nanoparticles, with or without introduced strepatavidin, by displaying biotin acceptor peptide or biotin carboxyl carrier protein, BCCP, on the surface of bacterial magnetic particles for analysis of in vitro biotinylation, method development and evaluation, overview; Magnetospirillum magneticum [Maeda 2008]
- disruption of BPL affects important metabolic pathways such as fatty acid biosynthesis and gluconeogenesis; Candida albicans [Pendini 2008b]
- mammalian cell surface proteins tagged with a 15-amino acid peptide, i.e. the AP-tag, are specifically biotinylated by Escherichia coli biotin ligase BirA, whereas endogenous proteins are not modified, overview. BirA labels the AP-tag specifically in different cellular compartments: at the cell surface, in the endoplasmic reticulum, in the cytosol, and in the nucleus of mammalian cells, including human, mouse, rat and hamster cell lines, and primary neuron culture. BirA labeling may also be used in living animals, for example in a transgenic mouse expressing cytosolic BirA, overview. Benefit of streptavidin labeling over Ab labeling, method development, detailed overview; Escherichia coli [Howarth 2008]
- mutational analysis, overview. The C-terminal 87 amino acids of biotin carboxyl carrier protein, i.e. BCCP-87, are recognised and biotinylated by BPL as well as full-length BCCP due to the fact that this peptide adopts the tertiary structure that is required for the interaction with BPL; Escherichia coli [Pendini 2008c]
- A43G (catalytic efficiency is 2fold lower than catalytic efficiency of wild-type enzyme); Sulfurisphaera tokodaii [Sueda 2006]
- D571N (naturally occuring mutation, important in positioning K579 in the AMP binding site); Homo sapiens [Pendini 2008c]
- D615Y (naturally occuring mutation in the loop between alpha3 and beta6 that cover AMP, may coordinate oxygens of the AMP phosphate); Homo sapiens [Pendini 2008c]
- D634Y (naturally occuring mutation of a solvent exposed residue, distal to active site on alpha4 and alpha5, respectively); Homo sapiens [Pendini 2008c]
- D715G (naturally occuring mutation on beta9, may be involved in capping and stabilising the catalytic domain structure); Homo sapiens [Pendini 2008c]
- DELTA1-81 (elimination of N-terminal domain plus part of the central domain, complete loss of ligase activity); Staphylococcus aureus [Henke 2016]
- DELTA1-81 (elimination of N-terminal domain plus part of the central domain, loss of ligase activity); Bacillus subtilis [Henke 2014]
- DELTA2-63 (elimination of N-terminal domain, mutant shows normal ligase activity); Bacillus subtilis [Henke 2014]
- DELTA2-65 (elimination of N-terminal domain, complete loss of ligase activity); Staphylococcus aureus [Henke 2016]
- DELTA2-65 (elimination of N-terminal domain, mutant shows normal ligase activity); Bacillus subtilis [Henke 2014]
- DELTA2-74 (elimination of N-terminal domain plus part of the central domain, complete loss of ligase activity); Staphylococcus aureus [Henke 2016]
- F123G (the mutation has minimal effect upon the Km value for MgATP and biotin. In contrast, the kcat for biotin and MgATP are significantly compromised to about 10% that of wild type enzyme); Staphylococcus aureus [Soares da Costa 2014]
- F123R (the mutation has minimal effect upon the Km value for MgATP and biotin. In contrast, the kcat for biotin and MgATP are significantly compromised to about 10% that of wild type enzyme); Staphylococcus aureus [Soares da Costa 2014]
- G115S (site-directed mutagenesis); Escherichia coli [Chapman-Smith 2001]
- G115S (site-directed mutagenesis, the mutant enzyme shows a highly increased rate of biotinyl-5'-AMP intermediate formation, but no release of the intermediate); Escherichia coli [Choi-Rhee 2004]
- G518E (naturally occuring mutation close to the active site and part of the ligand-binding loop, the mutation may not allow as much flexibility of this loop. As part of the hydrophobic pocket, making this polar residue would perturb biotin binding); Homo sapiens [Pendini 2008c]
- G581S (naturally occuring mutation of a residue involved in hydrophobic interactions with biotin in the binding pocket); Homo sapiens [Pendini 2008c]
- G582R (naturally occuring mutation of a residue involved in hydrophobic interactions with biotin in the binding pocket); Homo sapiens [Pendini 2008c]
- I11V/P85S/ M157T/K163E/I224T (17fold increase in the ability to use desthiobiotin as a substrate); Escherichia coli [Lu 2014]
- I272X (site-directed mutagenesis); Escherichia coli [Chapman-Smith 2001]
- K122E (site-directed mutagenesis); Escherichia coli [Chapman-Smith 2001]
- K138S (inactive); Mycobacterium tuberculosis [Ma 2014]
- K277E (site-directed mutagenesis); Escherichia coli [Chapman-Smith 2001]
- K283E (site-directed mutagenesis); Escherichia coli [Chapman-Smith 2001]
- K321E (site-directed mutagenesis); Escherichia coli [Chapman-Smith 2001]
- L237P (the mutant shows reduced catalytic activity compared to the wild-type enzyme); Escherichia coli [Pendini 2008c]
- L470S (naturally occuring mutation in an unstructured loop distal to the ligand-binding site); Homo sapiens [Pendini 2008c]
- M157T (2-3fold increase in kcat value for desthiobiotin as a substrate); Escherichia coli [Lu 2014]
- Q41R/M157T/I224T/E215D/T225A (10fold increase in the ability to use desthiobiotin as a substrate); Escherichia coli [Lu 2014]
- R118G (mutant shows enhanced self and promiscuous biotinylation); Escherichia coli [Purushothaman 2011]
- R118G (mutation of Arg118 to glycine in EcBPL causes altered affinity of BPL for biotin, increased dissociation rates for biotin and biotinyl-5'-AMP, and consequently, promiscuous biotinylation of inappropriate proteins); Escherichia coli [Pendini 2008c]
- R118G (site-directed mutagenesis, the mutant enzyme shows a wider substrate specificity compared to the wild-type enzyme, the mutant biotinylates bovine serum albumin, chloramphenicol acetyltransferase, immunoglobin heavy and light chains, and RNase A in vitro, it also self-biotinylates in vivo and in vitro, the activity depends on proximity, distance to the substrate can be bridged by a linker like avidin, overview); Escherichia coli [Choi-Rhee 2004]
- R125A (the mutant shows severely reduced catalytic efficiency compared to the wild type enzyme); Staphylococcus aureus [Soares da Costa 2012]
- R125N (the mutant shows severely reduced catalytic efficiency compared to the wild type enzyme); Staphylococcus aureus [Soares da Costa 2012]
- R182E (site-directed mutagenesis); Escherichia coli [Chapman-Smith 2001]
- R212E (site-directed mutagenesis); Escherichia coli [Chapman-Smith 2001]
- R213E (site-directed mutagenesis); Escherichia coli [Chapman-Smith 2001]
- R317E (site-directed mutagenesis); Escherichia coli [Chapman-Smith 2001]
- R40G (site-directed mutagenesis, the structure of the mutant enzyme in both the ligand-free and biotin-bound forms reveals that the mutated loop has collapsed, thus hindering ATP binding. The mutant is catalytically active but shows poor substrate specificity. The affinity for biotin is reduced 3.5fold by the R40G mutation, but binding of ATP to mutant R40G is very weak in the absence or in the presence of biotin. Comparison to the equivalent mutant of Escherichia coli BirA, overview); Aquifex aeolicus [Tron 2009]
- R48A/K111A (site-directed mutagenesis, comparison of the nucleotide binding mode in the double mutant to that in the wild-type enzyme, the active site loop Gly45-Trp53 is disordered in the mutant. Interface charge distribution in the double mutant complex, overview); Pyrococcus horikoshii [Bagautdinov 2008]
- R48K (site-directed mutagenesis, comparison of the nucleotide binding mode in the mutant to that in the wild-type enzyme, the active site loop Gly45-Trp53 is disordered in the mutant); Pyrococcus horikoshii [Bagautdinov 2008]
- R508W/N511K (naturally occuring mutation of a residue critical in loop covering the ligand-binding site. R508 co-ordinates to the backbone carbonyl N712 to form a salt bridge, removing this would result in a more flexible loop, analogous to EcBPL R118 and R121 that co-ordinate oxygens within the AMP phosphate group); Homo sapiens [Pendini 2008c]
- R69A (the binding constant for biotin is nearly the same as that observed for the wild type protein. Mutant does not undergo self-botinylation); Mycobacterium tuberculosis [Purushothaman 2011]
- T462I (naturally occuring mutation in an unstructured loop distal to the ligand-binding site); Homo sapiens [Pendini 2008c]
- V547G (naturally occuring mutation of a buried hydrophobic residue in alpha2 that reside near the AMP-binding beta5 strand); Homo sapiens [Pendini 2008c]
- V550M (naturally occuring mutation of a buried hydrophobic residue in alpha2 that reside near the AMP-binding beta5 strand); Homo sapiens [Pendini 2008c]
- Y456C (naturally occuring mutation in an unstructured loop distal to the ligand-binding site); Homo sapiens [Pendini 2008c]

Subunits:
- BPL forms a weak dimer with bio-5'-AMP synthesized from ATP and biotin, on catalysis BPL forms monomeric and a weakly formed physiological dimer, both of which are holoenzymes; Mycobacterium tuberculosis [Bennett 2008]
- EcBPL contains three distinct domains determined through X-ray crystallography. Monomeric and dimeric forms of the enzyme are involved in enzyme regulation, overview. Structure-function relationship, overview. EcBPL contains a DNA binding motif; Escherichia coli [Pendini 2008c]
- PhBPL does not contain a DNA binding motif; Pyrococcus horikoshii [Pendini 2008c]
- acetyl-CoA carboxylase biotinyl domain structure analysis, overview; Pyrococcus horikoshii [Bagautdinov 2008]
- biotin-protein-ligase/holo-biotin-carboxyl-carrier-protein complex; Sulfurisphaera tokodaii [Sueda 2006]
- ligand-free structure, and biotin-ATP intermediate complex of the enzyme, comparison of wild-type and mutant structures, overview; Aquifex aeolicus [Tron 2009]
- structure-activity molecular modelling. Acetyl-CoA carboxylase-1 exists either as catalytic homodimers or associated with more highly active filamentous fibres. The region between Leu166 and Arg290 is required for catalysis; Homo sapiens [Pendini 2008c]
- the N-terminal domain has a crucial effect on the enzymatic activity. The domain interacts not only with biotin acceptor protein, but also with the catalytic domain of hHCS. It recognizes the charged region of biotin acceptor protein, distinctly from the recognition by the catalytic domain. Human HCS shows a high degree of sequence homology in the catalytic domain with bacterial biotin ligases such as Escherichia coli BirA, but differs in the length and sequence of the N-terminus; Homo sapiens [Lee 2010b]
- x * 35000, recombinant enzyme, SDS-PAGE; Escherichia coli [Parthasarathy 2005]
- x * 73000, recombinant His9-tagged BPL, SDS-PAGE; Candida albicans [Pendini 2008b]
- x * about 35000, SDS-PAGE; Escherichia coli [Li 2012]
- dimer; Escherichia coli [Streaker 2006]
- dimer (2 * 26000, calculated. Equilibrium analytical ultracentrifugation measurements performed on the apoenzyme and its complexes with biotin and bio-5'-AMP all yield molecular weights for the protein consistent with a dimer. Regardless of ligation state the Pyrococcus horikoshii enzyme is a dimer); Pyrococcus horikoshii [Daniels 2010]
- dimer (2 * 26071 recombinant enzyme, SDS-PAGE and amino acid sequence calculation); Pyrococcus horikoshii [Bagautdinov 2005a]
- dimer (2 * 29500, SDS-PAGE and dynamic light scattering); Mycobacterium tuberculosis [Bennett 2008]
- dimer (dimerization upon biotin binding); Escherichia coli [Pendini 2008c]
- dimer (the functional unit is a dimer, a subunit contains a catalytic N-terminal domain and a C-terminal domain, structure analysis); Pyrococcus horikoshii [Bagautdinov 2005b]
- dimer (the protein is a constitutive dimer, i.e. dimerises independently of biotin binding); Pyrococcus horikoshii [Pendini 2008c]
- homodimer (2 * 38300, calculated from amino acid sequence); Staphylococcus aureus [Soares da Costa 2014]
- monomer; Escherichia coli K-12 [Verhaegen 2002]
- monomer (1 * 29500, SDS-PAGE and dynamic light scattering); Mycobacterium tuberculosis [Bennett 2008]

Enzyme: EC 6.3.4.15: biotin-[biotin carboxyl-carrier protein] ligase.

References:
[Barker 1981a] Barker, D.F.; Campbell, A.M. The birA gene of Escherichia coli encodes a biotin holoenzyme synthetase (1981), J. Mol. Biol., 146, 451-467.
[Mishina 1980] Mishina, M.; Roggenkamp, R.; Schweizer, E. Yeast mutants defective in acetyl-coenzyme A carboxylase and biotin:apocarboxylase ligase (1980), Eur. J. Biochem., 111, 79-87.
[Landman 1976] Landman, A.D.; Desjardins, P.R.; Dakshinamurti, K. A simple assay for acetyl-CoA holocarboxylase synthetase (1976), Can. J. Biochem., 54, 813-815.
[Landman 1996] Landman, A.D.; Dakshinamurti, K. Enzymatic diagnosis of holocarboxylase synthetase deficiency using apo-carboxyl carrier protein as a substrate (1996), Clin. Chim. Acta, 251, 41-52.
[Chapman-Smith 2001] Chapman-Smith, A.; Mulhern, T.D.; Whelan, F.; Cronan, J.E., Jr.; Wallace, J.C. The C-terminal domain of biotin protein ligase from E. coli is required for catalytic activity (2001), Protein Sci., 10, 2608-2617.
[Bagautdinov 2005a] Bagautdinov, B.; Kuroishi, C.; Sugahara, M.; Kunishima, N. Purification, crystallization and preliminary crystallographic analysis of the biotin-protein ligase from Pyrococcus horikoshii OT3 (2005), Acta Crystallogr. Sect. F, 61, 193-195.
[Parthasarathy 2005] Parthasarathy, R.; Bajaj, J.; Boder, E.T. An immobilized biotin ligase: surface display of Escherichia coli BirA on Saccharomyces cerevisiae (2005), Biotechnol. Prog., 21, 1627-1631.
[Bagautdinov 2005b] Bagautdinov, B.; Kuroishi, C.; Sugahara, M.; Kunishima, N. Crystal structures of biotin protein ligase from Pyrococcus horikoshii OT3 and its complexes: structural basis of biotin activation (2005), J. Mol. Biol., 353, 322-333.
[Choi-Rhee 2004] Choi-Rhee, E.; Schulman, H.; Cronan, J.E. Promiscuous protein biotinylation by Escherichia coli biotin protein ligase (2004), Protein Sci., 13, 3043-3050.
[Sueda 2006] Sueda, S.; Li, Y.Q.; Kondo, H.; Kawarabayasi, Y. Substrate specificity of archaeon Sulfolobus tokodaii biotin protein ligase (2006), Biochem. Biophys. Res. Commun., 344, 155-159.
[Streaker 2006] Streaker, E.D.; Beckett, D. The biotin regulatory system: kinetic control of a transcriptional switch (2006), Biochemistry, 45, 6417-6425.
[Chen 2007] Chen, I.; Choi, Y.A.; Ting, A.Y. Phage display evolution of a peptide substrate for yeast biotin ligase and application to two-color quantum dot labeling of cell surface proteins (2007), J. Am. Chem. Soc., 129, 6619-6625.
[Gralla 2008] Gralla, M.; Camporeale, G.; Zempleni, J. Holocarboxylase synthetase regulates expression of biotin transporters by chromatin remodeling events at the SMVT locus (2008), J. Nutr. Biochem., 19, 400-408.
[Bennett 2008] Bennett, C.B.; Westmoreland, T.J.; Verrier, C.S.; Blanchette, C.A.; Sabin, T.L.; Phatnani, H.P.; Mishina, Y.V.; Huper, G.; Selim, A.L.; Madison, E.R.; Bailey, D.D.; Falae, A.I.; Galli, A.; Olson, J.A.; Greenleaf, A.L.; Marks, J.R. Yeast screens identify the RNA polymerase II CTD and SPT5 as relevant targets of BRCA1 interaction (2008), PLoS ONE, 3, e1448.
[Maeda 2008] Maeda, Y.; Yoshino, T.; Takahashi, M.; Ginya, H.; Asahina, J.; Tajima, H.; Matsunaga, T. Noncovalent immobilization of streptavidin on in vitro- and in vivo-biotinylated bacterial magnetic particles (2008), Appl. Environ. Microbiol., 74, 5139-5145.
[Pendini 2008b] Pendini, N.R.; Bailey, L.M.; Booker, G.W.; Wilce, M.C.; Wallace, J.C.; Polyak, S.W. Biotin protein ligase from Candida albicans: expression, purification and development of a novel assay (2008), Arch. Biochem. Biophys., 479, 163-169.
[Pendini 2008c] Pendini, N.R.; Bailey, L.M.; Booker, G.W.; Wilce, M.C.; Wallace, J.C.; Polyak, S.W. Microbial biotin protein ligases aid in understanding holocarboxylase synthetase deficiency (2008), Biochim. Biophys. Acta, 1784, 973-982.
[Bagautdinov 2008] Bagautdinov, B.; Matsuura, Y.; Bagautdinova, S.; Kunishima, N. Protein biotinylation visualized by a complex structure of biotin protein ligase with a substrate (2008), J. Biol. Chem., 283, 14739-14750.
[Howarth 2008] Howarth, M.; Ting, A.Y. Imaging proteins in live mammalian cells with biotin ligase and monovalent streptavidin (2008), Nat. Protoc., 3, 534-545.
[Verhaegen 2002] Verhaegen, M.; Christopoulos, T. Recombinant Gaussia luciferase: Overexpression, purification, and analytical application of a bioluminescent reporter for DNA hybridization (2002), Anal. Chem., 74, 4378-4385.
[Bailey 2010] Bailey, L.M.; Wallace, J.C.; Polyak, S.W. Holocarboxylase synthetase: correlation of protein localisation with biological function (2010), Arch. Biochem. Biophys., 496, 45-52.
[Zempleni 2009] Zempleni, J.; Wijeratne, S.S.; Hassan, Y.I. Biotin (2009), Biofactors, 35, 36-46.
[Yokoi 2009] Yokoi, K.; Ito, T.; Maeda, Y.; Nakajima, Y.; Kurono, Y.; Sugiyama, N.; Togari, H. A case of holocarboxylase synthetase deficiency with insufficient response to prenatal biotin therapy (2009), Brain Dev., 31, 775-778.
[Lee 2010b] Lee, C.K.; Cheong, C.; Jeon, Y.H. The N-terminal domain of human holocarboxylase synthetase facilitates biotinylation via direct interaction with the substrate protein (2010), FEBS Lett., 584, 675-680.
[Tron 2009] Tron, C.M.; McNae, I.W.; Nutley, M.; Clarke, D.J.; Cooper, A.; Walkinshaw, M.D.; Baxter, R.L.; Campopiano, D.J. Structural and functional studies of the biotin protein ligase from Aquifex aeolicus reveal a critical role for a conserved residue in target specificity (2009), J. Mol. Biol., 387, 129-146.
[Wijeratne 2010] Wijeratne, S.S.; Camporeale, G.; Zempleni, J. K12-biotinylated histone H4 is enriched in telomeric repeats from human lung IMR-90 fibroblasts (2010), J. Nutr. Biochem., 21, 310-316.
[Maeda 2010] Maeda, Y.; Yoshino, T.; Matsunaga, T. In vivo biotinylation of bacterial magnetic particles by a truncated form of Escherichia coli biotin ligase and biotin acceptor peptide (2010), Appl. Environ. Microbiol., 76, 5785-5790.
[Daniels 2010] Daniels, K.; Beckett, D. Biochemical properties and biological function of a monofunctional microbial biotin protein ligase (2010), Biochemistry, 49, 5358-5365.
[Purushothaman 2011] Purushothaman, S.; Annamalai, K.; Tyagi, A.; Surolia, A. Diversity in functional organization of class I and class II biotin protein ligase (2011), PLoS ONE, 6, e16850.
[Li 2006] Li, Y.Q.; Sueda, S.; Kondo, H.; Kawarabayasi, Y. A unique biotin carboxyl carrier protein in archaeon Sulfolobus tokodaii (2006), FEBS Lett., 580, 1536-1540.
[Soares da Costa 2012] Soares da Costa, T.P.; Tieu, W.; Yap, M.Y.; Pendini, N.R.; Polyak, S.W.; Sejer Pedersen, D.; Morona, R.; Turnidge, J.D.; Wallace, J.C.; Wilce, M.C.; Booker, G.W.; Abell, A.D. Selective inhibition of biotin protein ligase from Staphylococcus aureus (2012), J. Biol. Chem., 287, 17823-17832.
[Soares da Costa 2014] Soares da Costa, T.P.; Yap, M.Y.; Perugini, M.A.; Wallace, J.C.; Abell, A.D.; Wilce, M.C.; Polyak, S.W.; Booker, G.W. Dual roles of F123 in protein homodimerization and inhibitor binding to biotin protein ligase from Staphylococcus aureus (2014), Mol. Microbiol., 91, 110-120.
[Li 2012] Li, Y.; Sousa, R. Expression and purification of E. coli BirA biotin ligase for in vitro biotinylation (2012), Protein Expr. Purif., 82, 162-167.
[Chen 2013] Chen, X.; Chou, H.H.; Wurtele, E.S. Holocarboxylase synthetase 1 physically interacts with histone H3 in Arabidopsis (2013), Scientifica, 2013, 983501.
[Lu 2014] Lu, W.; Levy, M.; Kincaid, R.; Ellington, A. Directed evolution of the substrate specificity of biotin ligase (2014), Biotechnol. Bioeng., 111, 1071-1081 .
[Wang 2015] Wang, Z.; Moslehi-Jenabian, S.; Solem, C.; Jensen, P. Increased expression of pyruvate carboxylase and biotin protein ligase increases lysine production in a biotin prototrophic Corynebacterium glutamicum strain (2015), Eng. Life Sci., 15, 73-82 .
[Feng 2015] Feng, Y.; Chin, C.; Chakravartty, V.; Gao, R.; Crispell, E.; Weiss, D.; Cronan, J. The atypical occurrence of two biotin protein ligases in Francisella novicida is due to distinct roles in virulence and biotin metabolism (2015), mBio, 6, e00591 .
[Henke 2016] Henke, S.K.; Cronan, J.E. The Staphylococcus aureus group II biotin protein ligase BirA is an effective regulator of biotin operon transcription and requires the DNA binding domain for full enzymatic activity (2016), Mol. Microbiol., 102, 417-429 .
[Henke 2014] Henke, S.; Cronan, J. Successful conversion of the Bacillus subtilis BirA group II biotin protein ligase into a group I ligase (2014), PLoS ONE, 9, e96757 .
[Ma 2014] Ma, Q.; Akhter, Y.; Wilmanns, M.; Ehebauer, M.T. Active site conformational changes upon reaction intermediate biotinyl-5-AMP binding in biotin protein ligase from Mycobacterium tuberculosis (2014), Protein Sci., 23, 932-939 .